Equation: dTDP-3-amino-3,4,6-trideoxy-alpha-D-glucose + 2-oxoglutarate = dTDP-3-dehydro-4,6-dideoxy-alpha-D-glucose + L-glutamate
Left side:
- dTDP-3-amino-3,4,6-trideoxy-alpha-D-glucose [dTDP-3-azaniumyl-3,4,6-trideoxy-α-D-glucose(1−)]: CHEBI:63262; formula C16H26N3O13P2, charge -1; SMILES Cc1cn([C@H]2C[C@H](O)[C@@H](COP(=O)([O-])OP(=O)([O-])O[C@H]3O[C@H](C)C[C@H]([NH3+])[C@H]3O)O2)c(=O)[nH]c1=O
- 2-oxoglutarate [2-oxoglutarate(2−)]: CHEBI:16810; formula C5H4O5, charge -2; SMILES O=C([O-])CCC(=O)C(=O)[O-]
Right side:
- dTDP-3-dehydro-4,6-dideoxy-alpha-D-glucose [dTDP-3-dehydro-4,6-dideoxy-α-D-glucose(2−)]: CHEBI:76280; formula C16H22N2O14P2, charge -2; SMILES Cc1cn([C@H]2C[C@H](O)[C@@H](COP(=O)([O-])OP(=O)([O-])O[C@H]3O[C@H](C)CC(=O)[C@H]3O)O2)c(=O)[nH]c1=O
- L-glutamate [L-glutamate(1−)]: CHEBI:29985; formula C5H8NO4, charge -1; SMILES [NH3+][C@@H](CCC(=O)[O-])C(=O)[O-]
Reaction SMILES (left to right): CC1=CN([C@H]2C[C@H](O)[C@@H](COP(=O)([O-])OP(=O)([O-])O[C@H]3O[C@H](C)C[C@H]([NH3+])[C@H]3O)O2)C(=O)NC1=O.O=C([O-])CCC(=O)C(=O)[O-]>>CC1=CN([C@H]2C[C@H](O)[C@@H](COP(=O)([O-])OP(=O)([O-])O[C@H]3O[C@H](C)CC(=O)[C@H]3O)O2)C(=O)NC1=O.[NH3+][C@@H](CCC(=O)[O-])C(=O)[O-]
Status: approved, chemically balanced.

Enzymes curated in Swiss-Prot (2 proteins, 2 organisms):
- Micromonospora megalomicea subsp. nigra: megDII (Q9F837; experimental; PMID:20418422)
- Streptomyces venezuelae: desV (Q9ZGH4; curator inference; PMID:17456741)

Literature: PMID:17456741, PMID:20418422

Enzyme classification: EC 2.6.1.106, dTDP-3-amino-3,4,6-trideoxy-alpha-D-glucose transaminase
Cross-references: KEGG R06426; MetaCyc RXN-12768
Rhea entry RHEA:39907.
